Regulon: Rex regulon
Organism: Desulfomicrobium baculatum DSM 4028
Source: RegPrecise 3
Regulator type: Transcription factor
Regulation mode: repressor
Size: 31 genes in 9 operons
Method: comparative genomics reconstruction; positions are relative to the first gene's start codon
Biological process: Energy metabolism
Effector: NADH
Regulator family: Rex
Regulator locus tag: Dbac_2793
Regulog: Rex - Desulfovibrionales

Regulated operons:
- atpI1-atpI2-atpB-atpE. Site: TTTGTGATTTATTGCACGAA at -56 (score 5.1). Genes: atpI1 (Dbac_2797): ATP synthase protein I; atpI2 (Dbac_2796): ATP synthase protein I2; atpB (Dbac_2795): ATP synthase A chain (EC 3.6.3.14); atpE (Dbac_2794): ATP synthase C chain (EC 3.6.3.14).
- rex. Site: TTAGTGAAATAACTCACGAA at -39 (score 4.4). Genes: rex (Dbac_2793): Redox-sensing transcriptional repressor Rex.
- apsB-apsA-qmoA-qmoB-qmoC-Dbac_3202. Site: TTTGATAAAAGATTCACAAG at -95 (score 5.2). Genes: apsB (Dbac_3197): Adenylylsulfate reductase beta-subunit (EC 1.8.99.2); apsA (Dbac_3198): Adenylylsulfate reductase alpha-subunit (EC 1.8.99.2); qmoA (Dbac_3199): quinone-interacting membrane-bound oxidoreductase complex subunit A; qmoB (Dbac_3200): quinone-interacting membrane-bound oxidoreductase complex subunit B; qmoC (Dbac_3201): quinone-interacting membrane-bound oxidoreductase complex subunit C; Dbac_3202: hypothetical protein.
- adk. Site: TTTGTGAAATTTTTTACAGG at -31 (score 5.2). Genes: adk (Dbac_0784): Adenylate kinase (EC 2.7.4.3).
- qrcA-qrcB-qrcC-qrcD. Site: ATCGTGATTTTTTTCATTAT at -116 (score 4.5). Genes: qrcA (Dbac_3390): cytochrome c class III family protein; qrcB (Dbac_3391): molybdopterin oxidoreductase, molybdopterin-binding subunit, putative; qrcC (Dbac_3392): molybdopterin oxidoreductase, iron-sulfur cluster-binding subunit, putative; qrcD (Dbac_3393): molybdopterin oxidoreductase, transmembrane subunit, putative.
- ppaC. Site: ATTGTGATATTTAGCACAAT at -58 (score 5.3). Genes: ppaC (Dbac_0143): Manganese-dependent inorganic pyrophosphatase (EC 3.6.1.1).
- sat. Sites: GTTGATAAAAAAATCACAAA at -114 (score 4.8); TTTGTGAAAATAAAAACAAA at -43 (score 4.9). Genes: sat (Dbac_3196): Sulfate adenylyltransferase, dissimilatory-type (EC 2.7.7.4).
- atpF1-atpF2-atpH-atpA-atpG-atpD-atpC. Site: TTTGAACAAAAATTCACAAC at -36 (score 4.9). Genes: atpF1 (Dbac_3361): ATP synthase B' chain (EC 3.6.3.14); atpF2 (Dbac_3362): ATP synthase F0, B subunit; atpH (Dbac_3363): ATP synthase delta chain (EC 3.6.3.14); atpA (Dbac_3364): ATP synthase alpha chain (EC 3.6.3.14); atpG (Dbac_3365): ATP synthase gamma chain (EC 3.6.3.14); atpD (Dbac_3366): ATP synthase beta chain (EC 3.6.3.14); atpC (Dbac_3367): ATP synthase epsilon chain (EC 3.6.3.14).
- Dbac_0269-dsrM-dsrK-dsrJ-dsrO-dsrP. Site: CTTGTTTCATTTTTCACAAA at -134 (score 4.9). Genes: Dbac_0269: hypothetical protein; dsrM (Dbac_0270): Sulfite reduction-associated complex DsrMKJOP protein DsrM (= HmeC); dsrK (Dbac_0271): Sulfite reduction-associated complex DsrMKJOP protein DsrK (=HmeD); dsrJ (Dbac_0272): Sulfite reduction-associated complex DsrMKJOP multiheme protein DsrJ (=HmeF); dsrO (Dbac_0273): Sulfite reduction-associated complex DsrMKJOP iron-sulfur protein DsrO (=HmeA); dsrP (Dbac_0274): Sulfite reduction-associated complex DsrMKJOP protein DsrP (= HmeB).
